NUP85: pathway-derived functional interactions
Reactome functional interaction network. Organism: Homo sapiens.

- NUP85 acts on [activation, catalysis, same complex, shared input] KPNB1, RAN.
- NUP85 acts on [activation, catalysis] KPNA1.
- NUP85 acts on [activation, same complex, shared input] ALYREF, CASC3, EIF4A3, MAGOH, MAGOHB, NCBP1, NCBP2, NXF1, NXF2, NXT1, POLDIP3, RBM8A, RNPS1, SRRM1, UPF3B, XPO1.
- NUP85 acts on [activation, shared input] CDC40, CHTOP, DHX38, SARNP, SLU7, SRSF1, SRSF11, SRSF2, SRSF3, SRSF4, SRSF5, SRSF6, SRSF7, SRSF9, THOC1, THOC2, THOC3, THOC5, THOC6, THOC7, U2AF1, U2AF1L4, U2AF2, ZC3H11A.
- NUP85 acts on [activation] CPSF1, CPSF2, CPSF3, CPSF4, DDX20, EIF4E, FIP1L1, GEMIN2, GEMIN4, GEMIN5, GEMIN6, GEMIN7, GEMIN8, PHAX, SLBP, SMN1, SNRPB, SNRPD1, SNRPD2, SNRPD3, SNRPE, SNRPF, SNRPG, SNUPN, SYMPK, WDR33.
- NUP85 acts on [catalysis, same complex, shared input] AURKB, BIRC5, CDCA8, INCENP, RANBP2.
- NUP85 acts on [catalysis, same complex] UBE2I.
- NUP85 acts on [catalysis, same reaction] KPNA2.
- NUP85 acts on [catalysis] AGO2, GCK, GCKR, HDAC4, HIKESHI, HNRNPC, HSPA1B, IPO8, KPNA3, KPNA4, KPNA5, KPNA7, MDM2, PML, SP100, SUMO1, SUMO2, SUMO3, TOP2A, XPOT.
- NUP85 inhibits (-) [inhibition] IRF3, IRF7.
- NUP85 is acted on by [catalysis, same complex, shared input] PLK1.
- NUP85 is acted on by [catalysis] CCNB1, CCNB2, CDK1, ESPL1, NEK6, NEK9.
- NUP85 is functionally linked, without direction, to [same complex, same reaction, shared input] CDC42, DIAPH2.
- NUP85 is functionally linked, without direction, to [same complex, shared input] AAAS, AHCTF1, B9D2, BANF1, BUB1, BUB1B, BUB3, CDC20, CDCA5, CENPA, CENPC, CENPE, CENPF, CENPH, CENPI, CENPK, CENPL, CENPM, CENPN, CENPO, CENPP, CENPQ, CENPS, CENPT, CENPU, CKAP5, CLASP1, CLASP2, CLIP1, DSN1, DYNC1H1, DYNC1I1, DYNC1I2, DYNC1LI1, DYNC1LI2, DYNLL1, DYNLL2, EML4, ERCC6L, HMGA1, ITGB3BP, KIF18A, KIF2A, KIF2B, KIF2C, KNL1, KNTC1, MAD1L1, MAD2L1, MAPRE1, MIS12, NDC1, NDC80, NDE1, NDEL1, NPM1, NSL1, NUDC, NUF2, NUP107, NUP133, NUP153, NUP155, NUP160, NUP188, NUP205, NUP210, NUP214, NUP35, NUP37, NUP42, NUP43, NUP50, NUP54, NUP58, NUP62, NUP88, NUP93, NUP98, PAFAH1B1, PDS5A, PDS5B, PMF1, POM121, POM121C, PPP1CC, PSIP1, RAD21, RAE1, RANGAP1, RCC2, RPS27, SEC13, SEH1L, SGO1, SGO2, SKA1, SKA2, SMC1A, SMC3, SPC24, SPC25, SPDL1, STAG1, STAG2, TAOK1, TNPO1, TPR, WAPL, ZW10, ZWILCH, ZWINT.
- NUP85 is functionally linked, without direction, to [same reaction] GLE1, PIAS3.
- NUP85 is inhibited by (-) [inhibition] ISG15.